Possible Homo sapiens genes, matched automatically to the figure's text: CS, CAD, COMT, CCR1

Caption: A: The expression patterns of genes in the shikimate and phenylpropanoid biosynthesis pathway. The scale bar displays log2-transformed fold changes. B: The metabolic view of shikimate and phenylpropanoid biosynthesis pathways. The steps catalyzed by enzymes encoded by up-regulated genes were shown in red. The shikimate and phenylalanine biosynthesis pathways were highlighted with pink background and the phenylpropanoid biosynthesis pathway was highlighted with light blue background. Gene abbreviations were listed in .
Paper: Transcriptional Profiling of Rice Early Response to Magnaporthe oryzae Identified OsWRKYs as Important Regulators in Rice Blast Resistance. Tong Wei, et al. PLoS One. 2013;8(3):e59720. PMC3609760, F5
Pathway figure: Transcriptional Profiling of Rice Early Response to Magnaporthe oryzae Identified OsWRKYs as Important Regulators in Rice Blast Resistance
